Organism: Mus musculus

Receptors in cell-cell communication lists:
B2m (Beta-2-microglobulin): listed by Baccin 2020, OmniPath ligrecextra; most lists have ligand and receptor the other way round; membrane ligand; curators' verdict: correct; PMID 18083576, 18448674; KEGG map 04650
H2-D1 (H-2 class I histocompatibility antigen, D-B alpha chain): listed by Baccin 2020, OmniPath ligrecextra; membrane ligand; curators' verdict: correct; PMID 9405670, 16189514, 8046333, 18083576, 18448674, 18332182; KEGG map 04650
H2-T23 (H-2 class I histocompatibility antigen, D-37 alpha chain): listed by Baccin 2020, OmniPath ligrecextra; membrane ligand; curators' verdict: correct; PMID 9886400, 16189514, 18083576, 9815261, 18448674, 9486650, 18332182, 14734748; KEGG map 04650
A7VMS6: listed by OmniPath ligrecextra; PMID 9405670, 16189514, 8046333, 18083576, 18448674, 18332182
H2-Q10 (H-2 class I histocompatibility antigen, Q10 alpha chain): listed by OmniPath ligrecextra; PMID 9405670, 16189514, 8046333, 18083576, 18448674, 18332182
H2-Q7 (H-2 class I histocompatibility antigen, Q7 alpha chain): listed by OmniPath ligrecextra; PMID 9405670, 16189514, 8046333, 18083576, 18448674, 18332182

Ligand: Klrd1
Protein name: Natural killer cells antigen CD94